GFAP: innate immunity interactions
Curated in InnateDB. Organism: Homo sapiens.

- AES interacts with GFAP (physical association). two hybrid, PMID 25416956
- APP interacts with GFAP (physical association). coimmunoprecipitation, brain, PMID 16049941; protein array, PMID 21832049
- BIRC2 interacts with GFAP (physical association). two hybrid, PMID 25416956